Possible scheme for ES cell differentiation and the role of specific factors in the formation of primitive ectoderm and primary germ layers
Cardiomyogenic Stem and Progenitor Cell Plasticity and the Dissection of Cardiopoiesis. Maria Grazia Perino, et al. J Mol Cell Cardiol. ;45(4):475-494. PMC2597345, Figure 5

Possible scheme for ES cell differentiation and the role of specific factors in the formation of primitive ectoderm and primary germ layers. A hypothetical primitive streak consisting of both posterior and anterior populations is shown, the populations of which are based on information from mouse. FGF is shown to play a role in neural induction; whereas Wnt, BMP, and activin are all implicated as inhibitors of the early stages of this pathway. BMP4 functions to induce posterior mesoderm, while a gradient of activin/nodal signaling is necessary for other fate decisions. At low concentrations of activin, more posterior-like populations are generated; whereas at high concentrations, it induces endoderm, consistent with an anterior primitive streak-derived population. This figure has been adapted from [].

Candidate Homo sapiens genes, from OCR of the figure and alias matching: WNT8A, FGF20, FGF14, WNT7B, BMP10, BMP8A, FGF1, WNT8B, FGF21, WNT16, WNT4, WNT10B, WNT7A, WNT6, FGF18, FGF23, FGF22, GDF6, FGF5, BMP3, GDF7, WNT11, WNT2B, FGF4, WNT1, WNT2, WNT3, WNT5A, FGF17, FGF7, WNT3A, BMP2, BMP5, GDF2, GDF1, FGF13, FGF12, WNT9A, WNT9B, FGF19, FGF16, FGF8, BMP7, GDF5, FGF6, INHBA, BMP4, FGF11, INHBB, WNT5B, BMP8B, BMP15, WNT10A, BMP1, FGF2, GDF3, FGF10, FGF9, LIF, BMP6, FGF3
